Organism: Homo sapiens
Source: HGNC, mainclass

Members (4):
NKAIN1, NKAIN2, NKAIN3, NKAIN4

Category: Na+/K+ transporting ATPase interacting